iCstr1197FB23 (BioModels MODEL2304270003): Inositol phosphate metabolism
Organism: Corynebacterium striatum
5 reactions and 4 genes.

reaction | equation | compartment | EC | gene rule | PMID
Myo-inositol 1-phosphatase | H2O + 1D-myo-Inositol 1-phosphate -> Myo-Inositol + Phosphate | default | 3.1.3.25 | I6J27_07595 or I6J27_08595 or I6J27_12105 | -
Myo-Inositol:oxygen oxidoreductase | Myo-Inositol + O2 <-> D-Glucuronate + H2O + H+ | default | 1.13.99.1 | - | -
1D-myo-inositol-3-phosphate lyase (isomerizing) | D-Glucose 6-phosphate <-> 1D-myo-Inositol 3-phosphate | default | 5.5.1.4 | - | -
1D-myo-Inositol 3-phosphate phosphohydrolase | H2O + 1D-myo-Inositol 3-phosphate -> Myo-Inositol + Phosphate | default | 3.1.3.25 | I6J27_07595 or I6J27_08595 or I6J27_12105 | -
Triose-phosphate isomerase | Dihydroxyacetone phosphate <-> Glyceraldehyde 3-phosphate | default | 5.3.1.1 | I6J27_09850 | -

Genes: I6J27_07595, I6J27_08595, I6J27_12105, I6J27_09850